Possible Homo sapiens genes, matched automatically to the figure's text: RAMP2, RHO, MTOR, PSAP, FRAT2, BAGE2, NGF, RASGRP4, EGFR, GOLGB1
Possible Mus musculus genes, matched automatically to the figure's text: fc, tp, Ramp2, Rho, Mtor, tk, Psap, Frat2, Adre, Ngf, Rasgrp4, Egfr, ras, Golgb1

Caption: Network of pathways and genes induced by P152Lp53 expression. RNA-seq analysis of the tumor (P152Lp53 versus pCMV10 Ctrl) showing the pathways and genes up-regulated (fold-change ≥ 1.5, p value ≥ 0.05). Some of the boundary genes (fold-change ≥ 1.41 but <1.5) are also considered in the pathway network.
Paper: The cancer-associated, gain-of-function TP53 variant P152Lp53 activates multiple signaling pathways implicated in tumorigenesis. Siddharth Singh, et al. J Biol Chem. 2019 Sep 20;294(38):14081-14095. PMC6755804, F5
Pathway figure: Network of pathways and genes induced by P152Lp53 expression
